MIR5581 (Homo sapiens): relations recorded in Comparative Toxicogenomics Database
This database curates links between chemicals and genes. Its gene-to-gene pairs are inferred by rule, often only because both genes are linked to the same chemical, so the cited papers may not show a direct effect.

MIR5581 has its expression controlled by NAT10 [PMID 35877022].